Reaction: ATP + 2-Deoxy-D-galactose <-> ADP + 2-Deoxy-D-galactose 1-phosphate (SABIO-RK)

Escherichia coli: galactokinase (EC 2.7.1.6), galK (P0A6T3). Source: Studies on the substrate specificity of Escherichia coli galactokinase (PMID 12816414).
  ATP + 2-Deoxy-D-galactose => ADP + 2-Deoxy-D-galactose 1-phosphate; rate law Michaelis-Menten; recombinant; pH 7.5, 30 °C; concentration(unknown compound) 5.6e-06 M, kcat 0.5 s^-1, concentration(ATP) 0.01 M, Km(2-Deoxy-D-galactose) 0.0036 M
Homo sapiens: galactokinase (EC 2.7.1.6).
  ATP + 2-Deoxy-D-galactose => 2-Deoxy-D-galactose 1-phosphate + ADP; rate law Michaelis-Menten; recombinant; pH 8, 37 °C; Km(2-Deoxy-D-galactose) 0.0011 ± 0.00011 M, kcat/Km(2-Deoxy-D-galactose) 4200 ± 270 M^-1 s^-1, kcat 4.8 ± 0.3 s^-1, concentration(2-Deoxy-D-galactose) 0 to 0.004 M
  2-Deoxy-D-galactose + ATP => ADP + 2-Deoxy-D-galactose 1-phosphate; rate law Michaelis-Menten; recombinant; pH 8, 37 °C; Km(ATP) 5.9e-05 ± 9e-06 M, concentration(ATP) 0 to 0.00015 M, kcat/Km(ATP) 8.1e+04 ± 8000 M^-1 s^-1, kcat 4.8 ± 0.3 s^-1
Vicia faba: galactokinase (EC 2.7.1.6). Source: Galactokinase of Vicia faba seeds (PMID 6617655).
  ATP + 2-Deoxy-D-galactose => ADP + 2-Deoxy-D-galactose 1-phosphate; tissue seed; rate law Michaelis-Menten; pH 7.3, 25 °C; Vmax 4.917e-05 mol s^-1 g^-1, concentration(2-Deoxy-D-galactose) 0.0001 to 0.01 M, concentration(ATP) 0.0025 M, Km(2-Deoxy-D-galactose) 0.0022 M